Pathway: L-isoleucine biosynthesis
Organism: Schizosaccharomyces pombe (strain 972 / ATCC 24843) (Fission yeast)

Class: Amino-acid biosynthesis

Sub-pathway: 2-oxobutanoate from L-threonine
Step 1 of 1: Threonine dehydratase, mitochondrial, gene SPBC1677.03c, UniProt O94634, EC 4.3.1.19
  L-threonine = 2-oxobutanoate + NH4(+) [RHEA:22108]
  Cofactors: pyridoxal 5'-phosphate
  Regulation: Isoleucine allosterically inhibits while valine allosterically activates this enzyme.
  Location: Mitochondrion. Cytoplasm
  Evidence for the pathway: by similarity

Sub-pathway: L-isoleucine from 2-oxobutanoate
Step 1 of 4: Probable acetolactate synthase small subunit, gene SPBC14C8.04, UniProt O60086
  Location: Cytoplasm
  Function: Stimulates activity of the acetolactate synthase catalytic subunit ilv1.
Step 1 of 4: Acetolactate synthase, mitochondrial, gene ilv1, UniProt P36620, EC 2.2.1.6
  2 pyruvate + H(+) = (2S)-2-acetolactate + CO2 [RHEA:25249]
  Cofactors: Mg(2+), thiamine diphosphate
  Location: Mitochondrion
Step 2 of 4: Probable ketol-acid reductoisomerase, mitochondrial, gene ilv5, UniProt P78827, EC 1.1.1.86
  (2R)-2,3-dihydroxy-3-methylbutanoate + NADP(+) = (2S)-2-acetolactate + NADPH + H(+) [RHEA:22068]
  (2R,3R)-2,3-dihydroxy-3-methylpentanoate + NADP(+) = (S)-2-ethyl-2-hydroxy-3-oxobutanoate + NADPH + H(+) [RHEA:13493]
  Cofactors: Mg(2+)
  Location: Mitochondrion
Step 3 of 4: Dihydroxy-acid dehydratase, mitochondrial, gene SPAC17G8.06c, UniProt Q10318, EC 4.2.1.9
  (2R)-2,3-dihydroxy-3-methylbutanoate => 3-methyl-2-oxobutanoate + H2O [RHEA:24809]
  (2R,3R)-2,3-dihydroxy-3-methylpentanoate => (S)-3-methyl-2-oxopentanoate + H2O [RHEA:27694]
  Cofactors: [2Fe-2S] cluster, Mg(2+)
  Location: Mitochondrion
  Evidence for the pathway: curator inference
